BMAL2: pathway-derived functional interactions
Reactome functional interaction network. Organism: Homo sapiens.

- BMAL2 is acted on by [expression control] STAT3.
- BMAL2 is functionally linked, without direction, to [same complex, same reaction] CLOCK.
- BMAL2 is functionally linked, without direction, to [same reaction] BMAL1, NPAS2.